Organism: Janthinobacterium sp. (strain Marseille) (Minibacterium massiliensis)

Sub-pathway: CO(2) and NH(3) from urea (urease route)
Step 1 of 1: Urease subunit beta, gene ureB (mma_1813), UniProt A6SZ06, EC 3.5.1.5
  urea + 2 H2O + H(+) = hydrogencarbonate + 2 NH4(+) [RHEA:20557]
  Location: Cytoplasm
  Evidence for the pathway: by sequence model
Step 1 of 1: Urease subunit alpha, gene ureC (mma_1814), UniProt A6SZ07, EC 3.5.1.5
  urea + 2 H2O + H(+) = hydrogencarbonate + 2 NH4(+) [RHEA:20557]
  Cofactors: Ni cation
  Location: Cytoplasm
  Evidence for the pathway: by sequence model

Pathway: urea degradation (nitrogen metabolism) in Janthinobacterium sp. (strain Marseille) (Minibacterium massiliensis).
